Carbohydrate biosynthesis in Aspergillus fumigatus (strain ATCC MYA-4609 / CBS 101355 / FGSC A1100 / Af293) (Neosartorya fumigata)

Class: Carbohydrate biosynthesis

Member: Alpha,alpha-trehalose-phosphate synthase [UDP-forming] 1, gene tpsA, UniProt Q4WLM9, EC 2.4.1.15
  D-glucose 6-phosphate + UDP-alpha-D-glucose = alpha,alpha-trehalose 6-phosphate + UDP + H(+) [RHEA:18889] PMID:20439478
  Evidence for the pathway: curator inference
Member: Alpha,alpha-trehalose-phosphate synthase [UDP-forming] 2, gene tpsB, UniProt Q4WHW0, EC 2.4.1.15
  D-glucose 6-phosphate + UDP-alpha-D-glucose = alpha,alpha-trehalose 6-phosphate + UDP + H(+) [RHEA:18889] PMID:20439478
  Function: Synthase catalytic subunit of the trehalose synthase complex that catalyzes the production of trehalose from glucose-6-phosphate and UDP-alpha-D-glucose in a two step process (PubMed:20439478). The disaccharide trehalose serves as a storage carbohydrate that is mobilized during conidial germination (PubMed:20439478). Regulates the level of trehalose as a protectant for cell integrity during thermal and oxidative stress (PubMed:20439478).
  Evidence for the pathway: curator inference
